MNXR111009: D-glucitol:NADP+ oxidoreductase

Reaction: alpha-L-sorbopyranose (MNXM1364097) + H(+) (MNXM1) + NADPH (MNXM738702) = NADP(+) (MNXM5) + D-sorbitol (MNXM736685)
Mass and charge balanced.
Compounds:
- alpha-L-sorbopyranose (MNXM1364097; chebi:10295), C6H12O6, charge 0, SMILES OC[C@@]1(O)OC[C@H](O)[C@@H](O)[C@@H]1O
- H(+) (MNXM1; mnx:PROTON), H, charge 1, SMILES [H+]
- NADPH (MNXM738702; chebi:57783), C21H26N7O17P3, charge -4, SMILES NC(=O)C1=CN([C@@H]2O[C@H](COP(=O)([O-])OP(=O)([O-])OC[C@H]3O[C@@H](N4C=NC5=C4N=CN=C5N)[C@H](OP(=O)([O-])[O-])[C@@H]3O)[C@@H](O)[C@H]2O)C=CC1
- NADP(+) (MNXM5; chebi:58349), C21H25N7O17P3, charge -3, SMILES NC(=O)C1=CC=C[N+]([C@@H]2O[C@H](COP(=O)([O-])OP(=O)([O-])OC[C@H]3O[C@@H](N4C=NC5=C4N=CN=C5N)[C@H](OP(=O)([O-])[O-])[C@@H]3O)[C@@H](O)[C@H]2O)=C1
- D-sorbitol (MNXM736685; chebi:17924), C6H14O6, charge 0, SMILES OC[C@@H](O)[C@@H](O)[C@H](O)[C@@H](O)CO
EC numbers: 1.1.1.289 (sorbose reductase)

The same reaction in each source database:
- KEGG R07346 (D-glucitol:NADP+ oxidoreductase): D-Sorbitol + NADP+ <=> L-Sorbose + NADPH + H+
- ModelSEED rxn05085 (D-glucitol:NADP+ oxidoreductase; R07346; Sou1p; sorbose reductase): NADP + Sorbitol = NADPH + H+ + L-Sorbose
- VMH SBTOR: Nicotinamide adenine dinucleotide phosphate + D-glucitol => Nicotinamide adenine dinucleotide phosphate - reduced + h + L-Sorbose
